GIPC1: innate immunity interactions
Curated in InnateDB. Organism: Homo sapiens.

- GIPC1 interacts with ENG (physical association). anti tag coimmunoprecipitation, endothelial cell, embryonic cell line, PMID 18775991